RNA degradation: reactions of human microbiome metabolites

Source: MiMeDB, the Microbial Metabolites Database

Reactions (main precursor => main product)
Phosphate => Uridine 5'-diphosphate; enzyme: Ribonuclease PH; found in 420 microbes, among them Listeria welshimeri, Burkholderia cenocepacia, Shewanella sp. ANA-3, Mycobacterium ulcerans, Francisella tularensis, Mycobacterium avium, Mycobacterium smegmatis, Escherichia coli, Yersinia enterocolitica, Azoarcus sp. BH72, Mycobacterium bovis, Neisseria meningitidis, Shewanella sp. W3-18-1, Shewanella amazonensis, Nocardioides sp. JS614, Psychromonas ingrahamii, Mycobacterium vanbaalenii, Marinobacter nauticus, Mycobacterium sp. KMS, Halorhodospira halophila, Burkholderia mallei, Shewanella baltica, Acinetobacter baumannii, Actinobacillus pleuropneumoniae, Burkholderia pseudomallei, Rhodobacter sphaeroides, Mycobacterium sp. JLS, Shewanella loihica, Saccharopolyspora erythraea, thermodenitrificans, Desulfotomaculum reducens, Burkholderia vietnamiensis, Corynebacterium glutamicum, Mycobacterium gilvum, Yersinia pestis, Stutzerimonas stutzeri, Enterobacter sp. 638, Salinispora tropica, Caldicellulosiruptor saccharolyticus, mendocina, Shewanella putrefaciens, Bradyrhizobium sp. ORS278, Bradyrhizobium sp. BTAi1, Dichelobacter nodosus, Dehalococcoides sp. BAV1, Geobacter uraniireducens, Legionella pneumophila, Clostridium kluyveri, Mycobacterium tuberculosis, Haemophilus influenzae, Sphingomonas wittichii, Brucella ovis, Pseudomonas putida, Psychrobacter sp. PRwf-1, Klebsiella pneumoniae, Sinorhizobium medicae, Pseudomonas aeruginosa, Actinobacillus succinogenes, Marinomonas sp. MWYL1, Ochrobactrum anthropi, pseudotuberculosis, Bacillus cytotoxicus, Anaeromyxobacter sp. Fw109-5, Parvibaculum lavamentivorans, Xanthobacter autotrophicus, amyloliquefaciens, Citrobacter koseri, Rickettsia canadensis, Bacillus pumilus, Shewanella sediminis, Serratia proteamaculans, Rickettsia akari, Rickettsia rickettsii, Rickettsia bellii, Shewanella pealeana, Azorhizobium caulinodans, Frankia sp. EAN1pec, Dinoroseobacter shibae, Salinispora arenicola, Burkholderia multivorans, burnetii, Brucella canis, Salmonella enterica, Bacillus weihenstephanensis, Methylobacterium extorquens, Acaryochloris marina, Brucella suis, Thermoanaerobacter sp. X514, Thermoanaerobacter pseudethanolicus, Xanthomonas campestris, Caulobacter sp. K31, Shewanella halifaxensis, Francisella philomiragia, Xylella fastidiosa, Methylobacterium sp. 4-46, Haemophilus somnus, Candidatus Desulforudis audaxviator, Shewanella woodyi, Methylobacterium radiotolerans, Mycobacterium abscessus, Streptomyces griseus, Cyanothece sp. ATCC 51142, Exiguobacterium sibiricum, Burkholderia ambifaria, Methylobacterium populi, Stenotrophomonas maltophilia, Beijerinckia indica, Nostoc punctiforme, Burkholderia phymatum, Brucella abortus, Xanthomonas oryzae, Burkholderia phytofirmans, Clostridium botulinum, Shigella boydii, Ralstonia pickettii, Sulfurihydrogenibium sp. YO3AOP1, tasmaniensis, Geobacter lovleyi, Cellvibrio japonicus, Rhizobium etli, Rhodopseudomonas palustris, Cupriavidus taiwanensis, Proteus mirabilis, Phenylobacterium zucineum, Neisseria gonorrhoeae, Alteromonas mediterranea, Hydrogenobaculum sp. Y04AAS1, Anaeromyxobacter sp. K, Vibrio fischeri, Dictyoglomus thermophilum; source RHEA
Phosphate => Guanosine 3',5'-bis(diphosphate); enzyme: Ribonuclease PH; found in 420 microbes, among them Listeria welshimeri, Burkholderia cenocepacia, Shewanella sp. ANA-3, Mycobacterium ulcerans, Francisella tularensis, Mycobacterium avium, Mycobacterium smegmatis, Escherichia coli, Yersinia enterocolitica, Azoarcus sp. BH72, Mycobacterium bovis, Neisseria meningitidis, Shewanella sp. W3-18-1, Shewanella amazonensis, Nocardioides sp. JS614, Psychromonas ingrahamii, Mycobacterium vanbaalenii, Marinobacter nauticus, Mycobacterium sp. KMS, Halorhodospira halophila, Burkholderia mallei, Shewanella baltica, Acinetobacter baumannii, Actinobacillus pleuropneumoniae, Burkholderia pseudomallei, Rhodobacter sphaeroides, Mycobacterium sp. JLS, Shewanella loihica, Saccharopolyspora erythraea, thermodenitrificans, Desulfotomaculum reducens, Burkholderia vietnamiensis, Corynebacterium glutamicum, Mycobacterium gilvum, Yersinia pestis, Stutzerimonas stutzeri, Enterobacter sp. 638, Salinispora tropica, Caldicellulosiruptor saccharolyticus, mendocina, Shewanella putrefaciens, Bradyrhizobium sp. ORS278, Bradyrhizobium sp. BTAi1, Dichelobacter nodosus, Dehalococcoides sp. BAV1, Geobacter uraniireducens, Legionella pneumophila, Clostridium kluyveri, Mycobacterium tuberculosis, Haemophilus influenzae, Sphingomonas wittichii, Brucella ovis, Pseudomonas putida, Psychrobacter sp. PRwf-1, Klebsiella pneumoniae, Sinorhizobium medicae, Pseudomonas aeruginosa, Actinobacillus succinogenes, Marinomonas sp. MWYL1, Ochrobactrum anthropi, pseudotuberculosis, Bacillus cytotoxicus, Anaeromyxobacter sp. Fw109-5, Parvibaculum lavamentivorans, Xanthobacter autotrophicus, amyloliquefaciens, Citrobacter koseri, Rickettsia canadensis, Bacillus pumilus, Shewanella sediminis, Serratia proteamaculans, Rickettsia akari, Rickettsia rickettsii, Rickettsia bellii, Shewanella pealeana, Azorhizobium caulinodans, Frankia sp. EAN1pec, Dinoroseobacter shibae, Salinispora arenicola, Burkholderia multivorans, burnetii, Brucella canis, Salmonella enterica, Bacillus weihenstephanensis, Methylobacterium extorquens, Acaryochloris marina, Brucella suis, Thermoanaerobacter sp. X514, Thermoanaerobacter pseudethanolicus, Xanthomonas campestris, Caulobacter sp. K31, Shewanella halifaxensis, Francisella philomiragia, Xylella fastidiosa, Methylobacterium sp. 4-46, Haemophilus somnus, Candidatus Desulforudis audaxviator, Shewanella woodyi, Methylobacterium radiotolerans, Mycobacterium abscessus, Streptomyces griseus, Cyanothece sp. ATCC 51142, Exiguobacterium sibiricum, Burkholderia ambifaria, Methylobacterium populi, Stenotrophomonas maltophilia, Beijerinckia indica, Nostoc punctiforme, Burkholderia phymatum, Brucella abortus, Xanthomonas oryzae, Burkholderia phytofirmans, Clostridium botulinum, Shigella boydii, Ralstonia pickettii, Sulfurihydrogenibium sp. YO3AOP1, tasmaniensis, Geobacter lovleyi, Cellvibrio japonicus, Rhizobium etli, Rhodopseudomonas palustris, Cupriavidus taiwanensis, Proteus mirabilis, Phenylobacterium zucineum, Neisseria gonorrhoeae, Alteromonas mediterranea, Hydrogenobaculum sp. Y04AAS1, Anaeromyxobacter sp. K, Vibrio fischeri, Dictyoglomus thermophilum; source RHEA
Phosphate => Adenosine diphosphate; enzyme: Ribonuclease PH; found in 420 microbes, among them Listeria welshimeri, Burkholderia cenocepacia, Shewanella sp. ANA-3, Mycobacterium ulcerans, Francisella tularensis, Mycobacterium avium, Mycobacterium smegmatis, Escherichia coli, Yersinia enterocolitica, Azoarcus sp. BH72, Mycobacterium bovis, Neisseria meningitidis, Shewanella sp. W3-18-1, Shewanella amazonensis, Nocardioides sp. JS614, Psychromonas ingrahamii, Mycobacterium vanbaalenii, Marinobacter nauticus, Mycobacterium sp. KMS, Halorhodospira halophila, Burkholderia mallei, Shewanella baltica, Acinetobacter baumannii, Actinobacillus pleuropneumoniae, Burkholderia pseudomallei, Rhodobacter sphaeroides, Mycobacterium sp. JLS, Shewanella loihica, Saccharopolyspora erythraea, thermodenitrificans, Desulfotomaculum reducens, Burkholderia vietnamiensis, Corynebacterium glutamicum, Mycobacterium gilvum, Yersinia pestis, Stutzerimonas stutzeri, Enterobacter sp. 638, Salinispora tropica, Caldicellulosiruptor saccharolyticus, mendocina, Shewanella putrefaciens, Bradyrhizobium sp. ORS278, Bradyrhizobium sp. BTAi1, Dichelobacter nodosus, Dehalococcoides sp. BAV1, Geobacter uraniireducens, Legionella pneumophila, Clostridium kluyveri, Mycobacterium tuberculosis, Haemophilus influenzae, Sphingomonas wittichii, Brucella ovis, Pseudomonas putida, Psychrobacter sp. PRwf-1, Klebsiella pneumoniae, Sinorhizobium medicae, Pseudomonas aeruginosa, Actinobacillus succinogenes, Marinomonas sp. MWYL1, Ochrobactrum anthropi, pseudotuberculosis, Bacillus cytotoxicus, Anaeromyxobacter sp. Fw109-5, Parvibaculum lavamentivorans, Xanthobacter autotrophicus, amyloliquefaciens, Citrobacter koseri, Rickettsia canadensis, Bacillus pumilus, Shewanella sediminis, Serratia proteamaculans, Rickettsia akari, Rickettsia rickettsii, Rickettsia bellii, Shewanella pealeana, Azorhizobium caulinodans, Frankia sp. EAN1pec, Dinoroseobacter shibae, Salinispora arenicola, Burkholderia multivorans, burnetii, Brucella canis, Salmonella enterica, Bacillus weihenstephanensis, Methylobacterium extorquens, Acaryochloris marina, Brucella suis, Thermoanaerobacter sp. X514, Thermoanaerobacter pseudethanolicus, Xanthomonas campestris, Caulobacter sp. K31, Shewanella halifaxensis, Francisella philomiragia, Xylella fastidiosa, Methylobacterium sp. 4-46, Haemophilus somnus, Candidatus Desulforudis audaxviator, Shewanella woodyi, Methylobacterium radiotolerans, Mycobacterium abscessus, Streptomyces griseus, Cyanothece sp. ATCC 51142, Exiguobacterium sibiricum, Burkholderia ambifaria, Methylobacterium populi, Stenotrophomonas maltophilia, Beijerinckia indica, Nostoc punctiforme, Burkholderia phymatum, Brucella abortus, Xanthomonas oryzae, Burkholderia phytofirmans, Clostridium botulinum, Shigella boydii, Ralstonia pickettii, Sulfurihydrogenibium sp. YO3AOP1, tasmaniensis, Geobacter lovleyi, Cellvibrio japonicus, Rhizobium etli, Rhodopseudomonas palustris, Cupriavidus taiwanensis, Proteus mirabilis, Phenylobacterium zucineum, Neisseria gonorrhoeae, Alteromonas mediterranea, Hydrogenobaculum sp. Y04AAS1, Anaeromyxobacter sp. K, Vibrio fischeri, Dictyoglomus thermophilum; source RHEA